Inhibition, Pendrin leads to Thyroid hormone synthesis, Decreased
Key event relationship 1202, AOP-Wiki
Upstream event: Inhibition, Pendrin
Downstream event: Thyroid hormone synthesis, Decreased

Taxa (evidence): African clawed frog

Part of:
- Pendrin inhibition leading to altered amphibian metamorphosis (AOP 192)